Lisavanbulin (USAN/INN)
KEGG drug D11494

## Properties
- Formula: C26H29N9O3
- Exact mass: 515.2393
- Mol weight: 515.57

## Efficacy
- Antineoplastic, Tubulin polymerization inhibitor

## Pathways of the targets
- Gap junction (hsa04540)

## Classification
- Target-based classification of drugs > Not elsewhere classified > Cellular process > Cytoskeleton > TUBB

## Cross-references
- CAS: 1263384-43-5
- PubChem: 384585470
